DNA (cytosine-5)-methyltransferase 3-like (gene DNMT3L, UniProt Q9UJW3, HMDBP09943)

Organism: Homo sapiens
Type: enzyme
Location: Nucleus (Probable)
General function: Involved in zinc ion binding
Specific function: Catalytically inactive regulatory factor of DNA methyltransferases. It is essential for the function of DNMT3A and DNMT3B. Activates DNMT3A and DNMT3B by binding to their catalytic domain. Accelerates the binding of DNA and AdoMet to the methyltransferases and dissociates from the complex after DNA binding to the methyltransferases. Recognizes unmethylated histone H3 lysine 4 (H3K4) and induces de novo DNA methylation by recruitment or activation of DNMT3.

Reactions
S-Adenosylmethionine + DNA cytosine = S-Adenosylhomocysteine + DNA 5-methylcytosine (experimental data; R04858)

Pathways
Cysteine and methionine metabolism (map00270)

Associated metabolites
S-Adenosylhomocysteine; S-Adenosylmethionine

Gene Ontology
Biological process: spermatogenesis; in utero embryonic development; negative regulation of transcription, DNA-dependent; regulation of gene expression by genetic imprinting; DNA methylation
Cellular component: cytosol; nucleus; condensed nuclear chromosome; nuclear heterochromatin
Function: ion binding; cation binding; metal ion binding; binding; transition metal ion binding; zinc ion binding
Molecular function: enzyme activator activity; metal ion binding

References
PMID 15489334, PMID 10830953, PMID 17713477, PMID 10857753, PMID 17687327